Reaction: 6-Hydroxyallocryptopine <=> Dihydrochelerythrine + 2 H2O
KEGG reaction R13761

Equation:
6-Hydroxyallocryptopine <=> Dihydrochelerythrine + 2 H2O
